Equation: 2-hydroxypyridine + AH2 + O2 = 2,5-dihydroxypyridine + A + H2O
Left side:
- 2-hydroxypyridine [pyridin-2-ol]: CHEBI:16540; formula C5H5NO, charge 0; SMILES Oc1ccccn1
- AH2 [hydrogen donor]: CHEBI:17499; formula H2R, charge 0; SMILES [H]*[H]
- O2 [dioxygen]: CHEBI:15379; formula O2, charge 0; SMILES O=O
Right side:
- 2,5-dihydroxypyridine [pyridine-2,5-diol]: CHEBI:16364; formula C5H5NO2, charge 0; SMILES Oc1ccc(O)nc1
- A [hydrogen acceptor]: CHEBI:13193; formula R, charge 0; SMILES *
- H2O [water]: CHEBI:15377; formula H2O, charge 0; SMILES O
Reaction SMILES (left to right): OC1=NC=CC=C1.[H]*[H].O=O>>OC1=CN=C(O)C=C1.*.[H]O[H]
Status: approved, chemically balanced.

Enzyme classification: EC 1.14.99.26, 2-hydroxypyridine 5-monooxygenase
Gene Ontology function: GO:0047546 2-hydroxypyridine 5-monooxygenase activity
Cross-references: MetaCyc 2-HYDROXYPYRIDINE-5-MONOOXYGENASE-RXN; KEGG R03206
Comment: Published in: Sharma, M.L., Kaul, S.M. and Shukla, O.P. Metabolism of 2-hydroxypyridine by Bacillus brevis (INA). Biol. Membr. 9 (1984) 43–52.
Rhea entry RHEA:16973.
